Protoporphyrin-IX biosynthesis in Helicobacter pylori (strain HPAG1)

Class: Porphyrin-containing compound metabolism

Sub-pathway: 5-aminolevulinate from L-glutamyl-tRNA(Glu)
Step 1 of 2: Glutamyl-tRNA reductase, gene hemA (HPAG1_0242), UniProt Q1CUR3, EC 1.2.1.70
  (S)-4-amino-5-oxopentanoate + tRNA(Glu) + NADP(+) = L-glutamyl-tRNA(Glu) + NADPH + H(+) [RHEA:12344]
  Evidence for the pathway: by sequence model
Step 2 of 2: Glutamate-1-semialdehyde 2,1-aminomutase, gene hemL (HPAG1_0308), UniProt Q1CUJ7, EC 5.4.3.8
  (S)-4-amino-5-oxopentanoate = 5-aminolevulinate [RHEA:14265]
  Cofactors: pyridoxal 5'-phosphate
  Location: Cytoplasm
  Evidence for the pathway: by sequence model

Sub-pathway: coproporphyrinogen-III from 5-aminolevulinate
Step 2 of 4: Porphobilinogen deaminase, gene hemC (HPAG1_0240), UniProt Q1CUR5, EC 2.5.1.61
  4 porphobilinogen + H2O = hydroxymethylbilane + 4 NH4(+) [RHEA:13185]
  Cofactors: dipyrromethane
  Evidence for the pathway: by sequence model
Step 4 of 4: Uroporphyrinogen decarboxylase, gene hemE (HPAG1_0585), UniProt Q1CTS0, EC 4.1.1.37
  uroporphyrinogen III + 4 H(+) = coproporphyrinogen III + 4 CO2 [RHEA:19865]
  Location: Cytoplasm
  Evidence for the pathway: by sequence model
